Organism: Rhizobium leguminosarum bv. trifolii (strain WSM2304)

Sub-pathway: isopentenyl diphosphate from 1-deoxy-D-xylulose 5-phosphate
Step 2 of 6: Bifunctional enzyme IspD/IspF, gene ispDF (Rleg2_1616), UniProt B5ZNB6, EC 2.7.7.60, 4.6.1.12
  2-C-methyl-D-erythritol 4-phosphate + CTP + H(+) = 4-CDP-2-C-methyl-D-erythritol + diphosphate [RHEA:13429]
  4-CDP-2-C-methyl-D-erythritol 2-phosphate = 2-C-methyl-D-erythritol 2,4-cyclic diphosphate + CMP [RHEA:23864]
  Cofactors: a divalent metal cation
  Function: Bifunctional enzyme that catalyzes the formation of 4-diphosphocytidyl-2-C-methyl-D-erythritol from CTP and 2-C-methyl-D-erythritol 4-phosphate (MEP) (IspD), and catalyzes the conversion of 4-diphosphocytidyl-2-C-methyl-D-erythritol 2-phosphate (CDP-ME2P) to 2-C-methyl-D-erythritol 2,4-cyclodiphosphate (ME-CPP) with a corresponding release of cytidine 5-monophosphate (CMP) (IspF).
  Evidence for the pathway: by sequence model
Step 3 of 6: 4-diphosphocytidyl-2-C-methyl-D-erythritol kinase, gene ispE (Rleg2_0521), UniProt B5ZS25, EC 2.7.1.148
  4-CDP-2-C-methyl-D-erythritol + ATP = 4-CDP-2-C-methyl-D-erythritol 2-phosphate + ADP + H(+) [RHEA:18437]
  Evidence for the pathway: by sequence model
Step 4 of 6: Bifunctional enzyme IspD/IspF, gene ispDF (Rleg2_1616), UniProt B5ZNB6, EC 2.7.7.60, 4.6.1.12
  2-C-methyl-D-erythritol 4-phosphate + CTP + H(+) = 4-CDP-2-C-methyl-D-erythritol + diphosphate [RHEA:13429]
  4-CDP-2-C-methyl-D-erythritol 2-phosphate = 2-C-methyl-D-erythritol 2,4-cyclic diphosphate + CMP [RHEA:23864]
  Cofactors: a divalent metal cation
  Function: Bifunctional enzyme that catalyzes the formation of 4-diphosphocytidyl-2-C-methyl-D-erythritol from CTP and 2-C-methyl-D-erythritol 4-phosphate (MEP) (IspD), and catalyzes the conversion of 4-diphosphocytidyl-2-C-methyl-D-erythritol 2-phosphate (CDP-ME2P) to 2-C-methyl-D-erythritol 2,4-cyclodiphosphate (ME-CPP) with a corresponding release of cytidine 5-monophosphate (CMP) (IspF).
  Evidence for the pathway: by sequence model
Step 5 of 6: 4-hydroxy-3-methylbut-2-en-1-yl diphosphate synthase (flavodoxin), gene ispG (Rleg2_3831), UniProt B5ZUA0, EC 1.17.7.3
  (2E)-4-hydroxy-3-methylbut-2-enyl diphosphate + oxidized [flavodoxin] + H2O + 2 H(+) = 2-C-methyl-D-erythritol 2,4-cyclic diphosphate + reduced [flavodoxin] [RHEA:43604]
  Cofactors: [4Fe-4S] cluster
  Evidence for the pathway: by sequence model
Step 6 of 6: 4-hydroxy-3-methylbut-2-enyl diphosphate reductase, gene ispH (Rleg2_0611), UniProt B5ZSV9, EC 1.17.7.4
  isopentenyl diphosphate + 2 oxidized [2Fe-2S]-[ferredoxin] + H2O = (2E)-4-hydroxy-3-methylbut-2-enyl diphosphate + 2 reduced [2Fe-2S]-[ferredoxin] + 2 H(+) [RHEA:24488]
  dimethylallyl diphosphate + 2 oxidized [2Fe-2S]-[ferredoxin] + H2O = (2E)-4-hydroxy-3-methylbut-2-enyl diphosphate + 2 reduced [2Fe-2S]-[ferredoxin] + 2 H(+) [RHEA:24825]
  Cofactors: [4Fe-4S] cluster
  Function: Catalyzes the conversion of 1-hydroxy-2-methyl-2-(E)-butenyl 4-diphosphate (HMBPP) into a mixture of isopentenyl diphosphate (IPP) and dimethylallyl diphosphate (DMAPP). Acts in the terminal step of the DOXP/MEP pathway for isoprenoid precursor biosynthesis.
  Evidence for the pathway: by sequence model

Pathway: isopentenyl diphosphate biosynthesis via DXP pathway (isoprenoid biosynthesis) in Rhizobium leguminosarum bv. trifolii (strain WSM2304).
